menFD-yfbB-menBCE
Escherichia coli K-12 MG1655, RegulonDB 14.5

Location: 2373648-2380643, reverse strand
Promoter sequences: the transcription start is the capital letter

Genes in order:
1. menF (b2265): isochorismate synthase MenF
2. menD (b2264): 2-succinyl-5-enolpyruvyl-6-hydroxy-3-cyclohexene-1-carboxylate synthase
3. menH (b2263): 2-succinyl-6-hydroxy-2,4-cyclohexadiene-1-carboxylate synthase
4. menB (b2262): 1,4-dihydroxy-2-naphthoyl-CoA synthase
5. menC (b2261): o-succinylbenzoate synthase
6. menE (b2260): o-succinylbenzoate—CoA ligase

Transcription units:
- menD, menH, menB, menC, menE, from promoter menDp. Unrated evidence.
- menB, menC, menE. Unrated evidence, PMID 1629162.
- menF, menD, menH, menB, menC, menE. Unrated evidence, PMID 8626063, 31964733.
